A drug

Properties
- Formula: C27H42Cl2N2O6
- Exact mass: 560.2420
- Mol weight: 561.53

Efficacy
- Antibacterial, Antirickettsial, Protein biosynthesis inhibitor

Targets
- 50S ribosomal subunit

Pathways of the targets
- Ribosome (ko03010)

Class
- Antibacterial
- DG01576  Amphenicol type antibacterial

This drug is Chloramphenicol palmitate (JP18/USP).
KEGG drug D01072
Also called: Chloromycetin palmitate (TN)

Classification
- Anatomical Therapeutic Chemical (ATC) classification > D DERMATOLOGICALS > D06 ANTIBIOTICS AND CHEMOTHERAPEUTICS FOR DERMATOLOGICAL USE > D06A ANTIBIOTICS FOR TOPICAL USE > D06AX Other antibiotics for topical use > D06AX02 Chloramphenicol
- Anatomical Therapeutic Chemical (ATC) classification > D DERMATOLOGICALS > D10 ANTI-ACNE PREPARATIONS > D10A ANTI-ACNE PREPARATIONS FOR TOPICAL USE > D10AF Antiinfectives for treatment of acne > D10AF03 Chloramphenicol
- Anatomical Therapeutic Chemical (ATC) classification > G GENITO URINARY SYSTEM AND SEX HORMONES > G01 GYNECOLOGICAL ANTIINFECTIVES AND ANTISEPTICS > G01A ANTIINFECTIVES AND ANTISEPTICS, EXCL. COMBINATIONS WITH CORTICOSTEROIDS > G01AA Antibiotics > G01AA05 Chloramphenicol
- Anatomical Therapeutic Chemical (ATC) classification > J ANTIINFECTIVES FOR SYSTEMIC USE > J01 ANTIBACTERIALS FOR SYSTEMIC USE > J01B AMPHENICOLS > J01BA Amphenicols > J01BA01 Chloramphenicol
- Anatomical Therapeutic Chemical (ATC) classification > S SENSORY ORGANS > S01 OPHTHALMOLOGICALS > S01A ANTIINFECTIVES > S01AA Antibiotics > S01AA01 Chloramphenicol
- Anatomical Therapeutic Chemical (ATC) classification > S SENSORY ORGANS > S02 OTOLOGICALS > S02A ANTIINFECTIVES > S02AA Antiinfectives > S02AA01 Chloramphenicol
- Anatomical Therapeutic Chemical (ATC) classification > S SENSORY ORGANS > S03 OPHTHALMOLOGICAL AND OTOLOGICAL PREPARATIONS > S03A ANTIINFECTIVES > S03AA Antiinfectives > S03AA08 Chloramphenicol
- Drug groups > Antibacterial > DG01576  Amphenicol type antibacterial > DG00399  Chloramphenicol
- Antimicrobials > Antibacterials > Protein biosynthesis inhibitor > Amphenicol
- Drugs listed in the Japanese Pharmacopoeia > Chemicals
- Prodrugs [br08324.html]

Comment
- Amphenicol derivative
- Active form of prodrug: Chloramphenicol
- Same as: C11726
- ATC code: D06AX02 D10AF03 G01AA05 J01BA01 S01AA01 S02AA01 S03AA08
- Chemical structure group: DG00399
- Product (DG00399): D00104<JP> D02185<JP/US>

Cross-references
- CAS: 530-43-8
- PubChem: 7848135
- LigandBox: D01072
- NIKKAJI: J6.700H
